Organism: Homo sapiens
Source: HGNC, mainclass

Members (4):
- F5, F8, MT-CO2, PKHD1L1

Category: Cupredoxin superfamily